Reaction: N-(5-phospho-beta-D-ribosyl)anthranilate (MNXM1489) = -(o-carboxyphenylamino)-1'-deoxyribulose-5'-phosphate (MNXM174272)
Not balanced or not checked.
Compounds:
- N-(5-phospho-beta-D-ribosyl)anthranilate (MNXM1489; chebi:18277), C12H13NO9P, charge -3, SMILES O=C([O-])C1=C(N[C@@H]2O[C@H](COP(=O)([O-])[O-])[C@@H](O)[C@H]2O)C=CC=C1
- -(o-carboxyphenylamino)-1'-deoxyribulose-5'-phosphate (MNXM174272; seedM:cpd29977)

The same reaction in each source database:
- ModelSEED: N-5-phosphoribosyl-anthranilate = -(o-carboxyphenylamino)-1'-deoxyribulose-5'-phosphate

Names: Phosphoribosylanthranilate Isomerase; JM_Cre_376; phosphoribosylanthranilate isomerase
EC numbers: 5.3.1.24 (phosphoribosylanthranilate isomerase)
Source identifiers: ModelSEED rxn33992
MetaNetX MNXR180484
